6S methyltransferase complex

Organism: Homo sapiens

Subunits
Methylosome subunit pICln (CLNS1A, UniProt P54105). The interaction with Sm proteins inhibits their assembly on U RNA and interferes with snRNP biogenesis. Inhibits the binding of survival motor neuron protein (SMN) to Sm proteins. May participate in cellular volume control by activation of a swelling-induced chloride conductance pathway
Small nuclear ribonucleoprotein Sm D1 (SNRPD1, UniProt P62314). Core component of the spliceosomal U1, U2, U4 and U5 small nuclear ribonucleoproteins (snRNPs), the building blocks of the spliceosome. Thereby, plays an important role in the splicing of cellular pre-mRNAs. Most spliceosomal snRNPs contain a common set of Sm proteins SNRPB, SNRPD1, SNRPD2, SNRPD3, SNRPE, SNRPF and SNRPG that assemble in an heptameric protein ring on the Sm site of the small nuclear RNA to form the core snRNP. May act as a charged protein scaffold to promote snRNP assembly or strengthen snRNP-snRNP interactions through nonspecific electrostatic contacts with RNA.
Small nuclear ribonucleoprotein Sm D3 (SNRPD3, UniProt P62318). Core component of the spliceosomal U1, U2, U4 and U5 small nuclear ribonucleoproteins (snRNPs), the building blocks of the spliceosome. Thereby, plays an important role in the splicing of cellular pre-mRNAs. Most spliceosomal snRNPs contain a common set of Sm proteins SNRPB, SNRPD1, SNRPD2, SNRPD3, SNRPE, SNRPF and SNRPG that assemble in an heptameric protein ring on the Sm site of the small nuclear RNA to form the core snRNP. As part of the U7 snRNP it is involved in histone 3'-end processing.